Ortholog: ribonuclease ZC3H12
KEGG ortholog K18668
Symbol: ZC3H12, MCPIP
EC: 3.1.-.-

Functional classification
  KEGG Orthology (KO) > Brite Hierarchies > Protein families: genetic information processing > Messenger RNA biogenesis
  Messenger RNA biogenesis > Eukaryotic type > mRNA degradation factors > Other degradation factors > RNases

Genes in model organisms
  Homo sapiens (human): ZC3H12D, ZC3H12B, ZC3H12A, ZC3H12C
  Mus musculus (house mouse): Zc3h12a, Zc3h12d, Zc3h12c, Zc3h12b
  Drosophila melanogaster (fruit fly): Regnase-1
  Caenorhabditis elegans (nematode): rege-1
  Rattus norvegicus (rat): Zc3h12b, Zc3h12d, Zc3h12a, Zc3h12c
  Danio rerio (zebrafish): zc3h12b, zc3h12ab, zc3h12aa

References
  Lin RJ et al. MCPIP1 ribonuclease exhibits broad-spectrum antiviral effects through viral RNA binding and degradation. Nucleic Acids Res 41:3314-26 (2013) PMID:23355615
